# Familial chilblain lupus (FCL)
KEGG disease H00291
Also called: Chilblain lupus erythematosus (CHLE)
Category: Immune system disease

Familial chilblain lupus (FCL) is a rare, inherited form of cutaneous lupus with prominent skin manifestations in acral parts of the body. Two families with autosomal dominant-inherited chilblain lupus have been reported. First symptoms manifest in early childhood, developing hypergammaglobulinemia and rheumatoid factor antibody production. In FCL, missense mutations in TREX1 that decrease its exonuclease activity were described. The failure of DNA degradation can result in aberrant immune response.

Genes:
  (CHBL1) TREX1 (three prime repair exonuclease 1)
  (CHBL2) SAMHD1 (SAM and HD domain containing deoxynucleoside triphosphate triphosphohydrolase 1)

Pathways:
  Cytosolic DNA-sensing pathway (hsa04623)

Networks:
  CGAS-STING signaling (nt06520)

Classification:
  Pathway-based classification of diseases > Immune system > nt06520  CGAS-STING signaling

Cross-references:
  MeSH: C535924
  OMIM: 610448 614415

References:
  Hedrich CM et al. Chilblain lupus erythematosus--a review of literature. Clin Rheumatol 27:949-54 (2008) doi:10.1007/s10067-008-0942-9
  Lee-Kirsch MA et al. A mutation in TREX1 that impairs susceptibility to granzyme A-mediated cell death underlies familial chilblain lupus. J Mol Med 85:531-7 (2007) PMID:17440703 [TREX1]
  Gunther C et al. Familial chilblain lupus--a monogenic form of cutaneous lupus erythematosus due to a heterozygous mutation in TREX1. Dermatology 219:162-6 (2009) PMID:19478477 [TREX1]
  Ravenscroft JC et al. Autosomal dominant inheritance of a heterozygous mutation in SAMHD1 causing familial chilblain lupus. Am J Med Genet A 155A:235-7 (2011) PMID:21204240 [SAMHD1]
